# XynR regulon

Organism: Escherichia coli K-12 MG1655
Source: RegulonDB 14.5
Regulator type: transcription factor
Targets: 5 genes (0 activated, 5 repressed, 0 both)
Sequences: binding site in capitals, flanks in lower case

Based on SELEX screening of Escherichia coli K-12 W3110, XynR, formerly known as YagI, was identified as a regulator of xylonate catabolism; it is a rare single-target TF, and its regulation network is still fixed within the CR4-6 prophage without significant cross-talk with the host. It regulates the bidirectional transcripts yagA(b) and yagEF(GH) . A single peak of XynR binding was identified within the spacer of bidirectional transcription units of the yagA and yagEF operons. However, by decreasing the cutoff of detection, approximately 30 low-level peaks were detected, which are all located inside open reading frames (ORFs) . The level of XynR was detectable in the exponential growth phase, but it decreased to an undetectable level during growth in the stationary phase . A xynR mutant shows increased biofilm formation compared to wild type, but a lower increase in biofilm formation when the derepressed conjugative plasmid R1drd19 is present []. XynR: xylonate catabolism regulator.

Regulated transcription units and genes:
- yagAB-insX: yagA, CP4-6 prophage; integrase core domain-containing protein YagA; yagB, CP4-6 prophage; orphan antitoxin YagB; insX
    repressor when bound to D-xylonate, site tgaatcatttTGTTCTACATTATAGAACAgcgttcgttt at -262.0 from the first gene; confirmed evidence (inferred computationally without human oversight; binding of purified proteins; high-throughput genomic selex-chip evidence; gene expression analysis). PMID 29087459, 29529243
- yagEF: yagE, CP4-6 prophage; 2-dehydro-3-deoxygluconate aldolase; yagF, CP4-6 prophage; D-xylonate dehydratase
    repressor when bound to D-xylonate, site aaacgaacgcTGTTCTATAATGTAGAACAaaatgattca at -33.0 from the first gene; confirmed evidence (inferred computationally without human oversight; binding of purified proteins; high-throughput genomic selex-chip evidence; gene expression analysis). PMID 29087459, 29529243

Encoded by: xynR
Also called: XynR; YagI
Active forms: XynR-D-xylonate
Effectors that activate it: D-xylonate
